Coch (MGI:MGI:1278313)
GO-CAM causal activity model. Organism: Mus musculus.

Annotated activities:
- PR:000037266 acts causally upstream of or within defense response to bacterium [PMID 23684986]
- PR:000037266 acts causally upstream of or within positive regulation of innate immune response [PMID 23684986]
- Coch acts causally upstream of or within sensory perception of sound [PMID 21073934]
- Coch has protein binding; input Adamts4 [PMID 23684986]
Other statements:
- Coch (located in extracellular matrix (part of cochlea)) [PMID 11709536]
- PR:000037260 (located in extracellular matrix (part of spleen; part of follicular dendritic cell)) [PMID 23684986]
- PR:000037261 (located in extracellular region (part of blood)) [PMID 23684986]
- PR:000037262 (located in extracellular region (part of blood)) [PMID 23684986]
- PR:000037263 (located in extracellular matrix (part of follicular dendritic cell; part of spleen)) [PMID 23684986]